Organism: Mycoplasmopsis pulmonis (strain UAB CTIP) (Mycoplasma pulmonis)

Sub-pathway: D-glyceraldehyde 3-phosphate and acetaldehyde from 2-deoxy-alpha-D-ribose 1-phosphate
Step 1 of 2: Phosphopentomutase, gene deoB (MYPU_2770), UniProt Q98QT4, EC 5.4.2.7
  2-deoxy-alpha-D-ribose 1-phosphate = 2-deoxy-D-ribose 5-phosphate [RHEA:27658]
  alpha-D-ribose 1-phosphate = D-ribose 5-phosphate [RHEA:18793]
  Cofactors: Mn(2+)
  Location: Cytoplasm
  Function: Isomerase that catalyzes the conversion of deoxy-ribose 1-phosphate (dRib-1-P) and ribose 1-phosphate (Rib-1-P) to deoxy-ribose 5-phosphate (dRib-5-P) and ribose 5-phosphate (Rib-5-P), respectively.
  Evidence for the pathway: by sequence model
Step 2 of 2: Deoxyribose-phosphate aldolase, gene deoC (MYPU_3140), UniProt Q98QP7, EC 4.1.2.4
  2-deoxy-D-ribose 5-phosphate = D-glyceraldehyde 3-phosphate + acetaldehyde [RHEA:12821]
  Location: Cytoplasm
  Evidence for the pathway: by sequence model

Pathway: 2-deoxy-D-ribose 1-phosphate degradation (carbohydrate degradation) in Mycoplasmopsis pulmonis (strain UAB CTIP) (Mycoplasma pulmonis).
